Organism: Clostridium pasteurianum

Sub-pathway: formate from pyruvate
Step 1 of 1: Formate acetyltransferase, gene pfl, UniProt Q46266, EC 2.3.1.54
  formate + acetyl-CoA = pyruvate + CoA [RHEA:11844]
  Location: Cytoplasm

Pathway: pyruvate fermentation (fermentation) in Clostridium pasteurianum.
